formaldehyde oxidation II (glutathione-dependent)

Organisms with evidence: Escherichia coli K-12 substr. MG1655, Homo sapiens, Paracoccus denitrificans, Paracoccus versutus, Rhodobacter sphaeroides, Saccharomyces cerevisiae
Source: MetaCyc

Identifier: PWY-1801
Synonyms: formaldehyde oxidation II (GSH-dependent)
Pathway class: Formaldehyde Oxidation
Part of: superpathway of C1 compounds oxidation to CO2
Expected taxonomic range: Eukaryota; Bacteria
Key reactions: S-hydroxymethyl-glutathione dehydrogenase
References: PMID 8631716, 16567800, 1731906, 8892832, 1872853, 11173978, 7798140, 12196016, 11073907, 12904537

Summary:
General Background

The detoxification of the highly toxic formaldehyde is a major biochemical necessity for most life forms. In the case of methylotrophic bacteria, formaldehyde is not just a toxic compound, but also a central intermediate. It has been suggested that the formaldehyde concentration in the cytoplasm of a methylotroph would rise to 100mM in less than 1 minute if formaldehyde consumption would stop [PMID 11073907]. Several different pathways for Formaldehyde Oxidation are known in bacteria, encoded by unrelated or distantly related genes.

About This Pathway

Perhaps the best characterized is the pathway involving NAD- and glutathione-dependent formaldehyde dehydrogenase (GSH-FDH) and S-formylglutathione hydrolase (FGH). GSH-FDH enzymes are a well studied class of the alcohol dehydrogenase protein family (class III ADH ) [PMID 1872853] that have been discovered in both prokaryotes and eukaryotes. Unlike many alcohol dehydrogenase enzymes, GSH-FDH do not exhibit appreciable activity with short aliphatic alcohols. Instead, GSH-FDH enzymes catalyze the NAD-dependent oxidation of long-chain alcohols or hydroxylated fatty acids. Specifically, S-hydroxymethylglutathione (HMGSH), an adduct formed spontaneously by glutathione (GSH) and formaldehyde (HCHO), is both the preferred in vitro and presumed in vivo substrate for GSHFDH enzymes. Even though it is formed spontaneously, in certain bacteria S-hydroxymethylglutathione production is accelerated by a dedicated enzyme, S-(hydroxymethyl)glutathione synthase [PMID 8631716, 8892832, 11173978, 12904537, 7798140, 12196016].

Steps:
1. formaldehyde + glutathione => S-(hydroxymethyl)glutathione (EC 4.4.1.22; RXN-2961; spontaneous)
   enzyme: S-(hydroxymethyl)glutathione synthase, gene not recorded (protein Gfa)
   enzyme: S-(hydroxymethyl)glutathione synthase [Paracoccus denitrificans], encoded by gfa
2. S-(hydroxymethyl)glutathione + NAD(P)+ => S-formylglutathione + NAD(P)H + H+ (EC 1.1.1.284; RXN-2962)
   enzyme: hydroxymethylglutathione dehydrogenase [Homo sapiens], encoded by ADH5 (P11766)
   enzyme: S-hydroxymethyl-glutathione dehydrogenase [Saccharomyces cerevisiae], encoded by SFA1 (YDL168W); cofactors: Zn2+
   enzyme: NAD- and glutathione-dependent formaldehyde dehydrogenase, gene not recorded (protein AdhI)
   enzyme: S-(hydroxymethyl)glutathione dehydrogenase [Escherichia coli], encoded by frmA (b0356); cofactors: Zn2+; located in cytosol
   enzyme: NAD- and glutathione-dependent formaldehyde dehydrogenase [Paracoccus denitrificans], encoded by flhA (P45382); located in cytosol
   enzyme: S-hydroxymethyl-glutathione dehydrogenase [Cereibacter sphaeroides], encoded by adhI
3. S-formylglutathione + H2O => H+ + formate + glutathione (EC 3.1.2.12; S-FORMYLGLUTATHIONE-HYDROLASE-RXN)
   enzyme: S-formylglutathione hydrolase, gene not recorded (protein S-formylglutathione hydrolase subunit); inhibited by glutathione (competitive), Ca2+, 5,5'-dithio-bis-2-nitrobenzoate, Hg2+, 2,4,6-trinitrobenzene sulfonate
   enzyme: S-formylglutathione hydrolase [Escherichia coli], encoded by frmB (b0355); inhibited by iodoacetate, N-ethylmaleimide, Zn2+, Cu2+; located in cytosol
   enzyme: S-formylglutathione hydrolase, gene not recorded (protein FghA)
   enzyme: S-formylglutathione hydrolase [Escherichia coli], encoded by yeiG (b2154); inhibited by Cu2+, iodoacetate, N-ethylmaleimide, Zn2+; located in cytosol
   enzyme: S-formylglutathione hydrolase [Paracoccus denitrificans], encoded by fghA

Genes (9): gfa, ADH5, SFA1, frmA, flhA, adhI, frmB, yeiG, fghA
